# AP-4 Adaptor complex
Type: complex
Organism: Homo sapiens
Identifier: SIGNOR-C590
Members: AP4B1, AP4M1, AP4S1, AP4E1

Curated causal relations that act on it:
- ARF1 (ADP-ribosylation factor 1) up-regulates the quantity of AP-4 Adaptor complex (complex) by binding.
  Evidence (PMID 23167973; Homo sapiens): The adaptor proteins (APs) are a family of five heterotetrameric complexes with important functions in vesicle trafficking. Whereas AP-1 and AP-2 are components of clathrin-coated vesicles, AP-4 and AP-5 are thought to act independently of clathrin. Like other AP-complexes, AP-4 probably interacts with further cytosolic proteins. In addition to ARF1, only one such protein, named Tepsin, has been identified to date, through proteomic analysis of an AP-4 enriched vesicle fraction
- AP4B1 (AP-4 complex subunit beta-1) is a component of AP-4 Adaptor complex (complex).
  Evidence (PMID 23167973; Homo sapiens): The adaptor proteins (APs) are a family of five heterotetrameric complexes with important functions in vesicle trafficking. While the roles of APs 1–3 are broadly established, comparatively little is known about AP-4 and AP-5. Five independent studies have reported patients with mutations in AP-4 genes, covering all four AP-4 subunits (Table 1): 15 (AP-4 μ); 16 (AP-4 β, AP-4 ϵ, AP-4 σ); 17 (AP-4 ϵ); 18 (AP-4 ϵ, AP-4 μ) and 19 (AP-4 β).
- AP4E1 (AP-4 complex subunit epsilon-1) is a component of AP-4 Adaptor complex (complex).
  Evidence (PMID 23167973; Homo sapiens): The adaptor proteins (APs) are a family of five heterotetrameric complexes with important functions in vesicle trafficking. While the roles of APs 1–3 are broadly established, comparatively little is known about AP-4 and AP-5. Five independent studies have reported patients with mutations in AP-4 genes, covering all four AP-4 subunits (Table 1): 15 (AP-4 μ); 16 (AP-4 β, AP-4 ϵ, AP-4 σ); 17 (AP-4 ϵ); 18 (AP-4 ϵ, AP-4 μ) and 19 (AP-4 β).
- AP4M1 (AP-4 complex subunit mu-1) is a component of AP-4 Adaptor complex (complex).
  Evidence (PMID 23167973; Homo sapiens): The adaptor proteins (APs) are a family of five heterotetrameric complexes with important functions in vesicle trafficking. While the roles of APs 1–3 are broadly established, comparatively little is known about AP-4 and AP-5. Five independent studies have reported patients with mutations in AP-4 genes, covering all four AP-4 subunits (Table 1): 15 (AP-4 μ); 16 (AP-4 β, AP-4 ϵ, AP-4 σ); 17 (AP-4 ϵ); 18 (AP-4 ϵ, AP-4 μ) and 19 (AP-4 β).
- AP4S1 (AP-4 complex subunit sigma-1) is a component of AP-4 Adaptor complex (complex).
  Evidence (PMID 23167973; Homo sapiens): The adaptor proteins (APs) are a family of five heterotetrameric complexes with important functions in vesicle trafficking. While the roles of APs 1–3 are broadly established, comparatively little is known about AP-4 and AP-5. Five independent studies have reported patients with mutations in AP-4 genes, covering all four AP-4 subunits (Table 1): 15 (AP-4 μ); 16 (AP-4 β, AP-4 ϵ, AP-4 σ); 17 (AP-4 ϵ); 18 (AP-4 ϵ, AP-4 μ) and 19 (AP-4 β).